Regulon: PhnR2 regulon
Organism: Burkholderia cepacia AMMD
Source: RegPrecise 3
Regulator type: Transcription factor
Size: 5 genes in 3 operons
Method: comparative genomics reconstruction; positions are relative to the first gene's start codon
Biological process: 2-aminoethylphosphonate utilization
Effector: 2-aminoethylphosphonate
Regulator family: GntR/Others
Regulator locus tag: Bamb_3197
Regulog: PhnR2 - Burkholderia

Regulated operons:
Operon phnR2
  Site: ACTGTTGACAAT at -93 (score 5)
  phnR2 (Bamb_3197): 2-aminoethylphosphonate uptake and metabolism regulator, GntR family
Operon Bamb_3195-Bamb_3196
  Site: ATTGTCAACAAT at -66 (score 5.2)
  Bamb_3195: 2-aminoethylphosphonate:pyruvate aminotransferase (EC 2.6.1.37)
  Bamb_3196: FAD dependent oxidoreductase
Operon phnA-Bamb_3193
  Site: ATTGTTGACAAT at -114 (score 5.2)
  phnA (Bamb_3194): Phosphonoacetate hydrolase (EC 3.11.1.2)
  Bamb_3193: NAD-dependent aldehyde dehydrogenases
